Pathway: protein lipoylation via endogenous pathway
Organism: Francisella tularensis subsp. tularensis (strain FSC 198)

Class: Protein modification

Sub-pathway: protein N(6)-(lipoyl)lysine from octanoyl-[acyl-carrier-protein]
Step 1 of 2: Octanoyltransferase, gene lipB (FTF1031), UniProt Q14HH8, EC 2.3.1.181
  octanoyl-[ACP] + L-lysyl-[protein] = N(6)-octanoyl-L-lysyl-[protein] + holo-[ACP] + H(+) [RHEA:17665]
  Location: Cytoplasm
  Function: Catalyzes the transfer of endogenously produced octanoic acid from octanoyl-acyl-carrier-protein onto the lipoyl domains of lipoate-dependent enzymes. Lipoyl-ACP can also act as a substrate although octanoyl-ACP is likely to be the physiological substrate.
  Evidence for the pathway: by sequence model
Step 2 of 2: Lipoyl synthase, gene lipA (FTF0653), UniProt Q14IH3, EC 2.8.1.8
  [[Fe-S] cluster scaffold protein carrying a second [4Fe-4S](2+) cluster] + N(6)-octanoyl-L-lysyl-[protein] + 2 oxidized [2Fe-2S]-[ferredoxin] + 2 S-adenosyl-L-methionine + 4 H(+) = [[Fe-S] cluster scaffold protein] + N(6)-[(R)-dihydrolipoyl]-L-lysyl-[protein] + 4 Fe(3+) + 2 hydrogen sulfide + 2 5'-deoxyadenosine + 2 L-methionine + 2 reduced [2Fe-2S]-[ferredoxin] [RHEA:16585]
  Cofactors: [4Fe-4S] cluster
  Location: Cytoplasm
  Function: Catalyzes the radical-mediated insertion of two sulfur atoms into the C-6 and C-8 positions of the octanoyl moiety bound to the lipoyl domains of lipoate-dependent enzymes, thereby converting the octanoylated domains into lipoylated derivatives.
  Evidence for the pathway: by sequence model
